MNXR188736: Ribose-1,5-bisphosphokinase

Reaction: 5-phospho-alpha-D-ribose 1-diphosphate (MNXM1104453) + ADP (MNXM40333) = ATP (MNXM3) + alpha-D-ribose 1,5-bisphosphate (MNXM740983)
Mass and charge balanced.
Compounds:
- 5-phospho-alpha-D-ribose 1-diphosphate (MNXM1104453; chebi:58017), C5H8O14P3, charge -5, SMILES O=P([O-])([O-])OC[C@H]1O[C@H](OP(=O)([O-])OP(=O)([O-])[O-])[C@H](O)[C@@H]1O
- ADP (MNXM40333; chebi:456216), C10H12N5O10P2, charge -3, SMILES NC1=NC=NC2=C1N=CN2[C@@H]1O[C@H](COP(=O)([O-])OP(=O)([O-])[O-])[C@@H](O)[C@H]1O
- ATP (MNXM3; chebi:30616), C10H12N5O13P3, charge -4, SMILES NC1=NC=NC2=C1N=CN2[C@@H]1O[C@H](COP(=O)([O-])OP(=O)([O-])OP(=O)([O-])[O-])[C@@H](O)[C@H]1O
- alpha-D-ribose 1,5-bisphosphate (MNXM740983; chebi:68688), C5H8O11P2, charge -4, SMILES O=P([O-])([O-])OC[C@H]1O[C@H](OP(=O)([O-])[O-])[C@H](O)[C@@H]1O
EC numbers: 2.7.4.23 (ribose 1,5-bisphosphate phosphokinase)

The same reaction in each source database:
- BiGG R15BPK (Ribose-1,5-bisphosphokinase): ADP C10H12N5O10P2 + 5-Phospho-alpha-D-ribose 1-diphosphate = ATP C10H12N5O13P3 + D-Ribose 1,5-bisphosphate
- KEGG R06836 (ATP:ribose-1,5-bisphosphate phosphotransferase): D-Ribose 1,5-bisphosphate + ATP <=> 5-Phospho-alpha-D-ribose 1-diphosphate + ADP
- MetaCyc RXN0-1401: alpha-D-ribose 1,5-bisphosphate + ATP <=> 5-phospho-alpha-D-ribose 1-diphosphate + ADP
- Rhea 20109: alpha-D-ribose 1,5-bisphosphate + ATP = 5-phospho-alpha-D-ribose 1-diphosphate + ADP
- ModelSEED rxn04651 (ATP:ribose-1,5-bisphosphate phosphotransferase; PhnN; R06836; ribose 1,5-bisphosphate phosphokinase; ribose 1,5-bisphosphokinase; ribose-1,5-bisphosphokinase): ATP + H+ + Ribose 1,5-bisphosphate = ADP + PRPP
